tauropyrone
Mus musculus, Comparative Toxicogenomics Database, MeSH C518135

Tauropyrone results in increased expression of protein:
- Casp3, Rela (PMID 18801031)

Interactions in context:
- tauropyrone inhibits the reaction [Zidovudine results in increased expression of CASP3 protein] (PMID 18801031)
- tauropyrone inhibits the reaction [Zidovudine results in increased expression of RELA protein] (PMID 18801031)
